5-Methoxy-2-methyl-3-(all-trans-polyprenyl)benzene-1,4-diol <=> 2-Polyprenyl-3-methyl-6-methoxy-1,4-benzoquinone + 2 H+ + 2 e-
KEGG reaction R13456

## Equation
5-Methoxy-2-methyl-3-(all-trans-polyprenyl)benzene-1,4-diol <=> 2-Polyprenyl-3-methyl-6-methoxy-1,4-benzoquinone + 2 H+ + 2 e-

## Compounds
- H+ (C00080, H)
- e- (C05359)
- 2-Polyprenyl-3-methyl-6-methoxy-1,4-benzoquinone (C17561, C13H16O3(C5H8)n)
- 5-Methoxy-2-methyl-3-(all-trans-polyprenyl)benzene-1,4-diol (C19859, C13H18O3(C5H8)n)

## Pathways
- Ubiquinone and other terpenoid-quinone biosynthesis (map00130)
- Metabolic pathways (map01100)
- Biosynthesis of secondary metabolites (map01110)
- Biosynthesis of cofactors (map01240)

## Modules
- Ubiquinone biosynthesis, eukaryotes, 4-hydroxybenzoate + polyprenyl-PP => ubiquinone (M00128)
